Organism: Homo sapiens

Regulation collected from pathway and interaction resources:
1. Binding partners, no direction known: CNOT11 [HINT, IntAct; PMID 23232451, 26496610, 33961781, 36586408, 37460791]; CNOT2 [HINT, HPRD, IntAct, Lit-BM-17, MPPI, SPIKE; PMID 10637334, 16778766, 24121232, 26496610, 26968986, 11805826]; CNOT3 [HINT, HPRD, IntAct, SPIKE; PMID 16778766, 24121232, 26496610, 26968986, 33961781]; CNOT4 [BioGRID, HINT, HPRD, Lit-BM-17, MPPI; PMID 29802328, 10637334, 11823428, 30692204]; CNOT6 [HINT, IntAct; PMID 17452450, 22977175, 26496610]; CNOT6L [HINT, IntAct; PMID 17452450, 21984185, 22977175, 26496610, 33961781]; CNOT7 [HINT, IntAct; PMID 21278420, 22977175, 26496610, 33961781, 34923703]; CNOT8 [HINT, HPRD, IntAct, Lit-BM-17, MPPI, SPIKE; PMID 10637334, 16778766, 17353931, 22977175, 26496610]; CNOT9 [HINT, Lit-BM-17; PMID 24768538, 24768540, 26496610, 29255063]; DDX6 [HINT, Lit-BM-17; PMID 24768538, 24768540, 26489469]; NANOS1 [ELM, HINT, LMPID, Lit-BM-17; PMID 24736845, 33961781]; NANOS2 [ELM, HINT, LMPID; PMID 24736845, 33961781]; NANOS3 [ELM, LMPID; PMID 24736845]; RXRA [HPRD, SPIKE; PMID 16778766]; THRB [HPRD, SPIKE; PMID 16778766]; TNRC6C [DIP, HINT, IntAct; PMID 21984185, 21981923, 23463101]; TOB1 [HINT, IntAct, SPIKE; PMID 18377426, 26496610, 33961781]; ZFP36 [DIP, HINT, IntAct; PMID 23644599]

Intercellular roles and location: ecm, extracellular, intracellular, transmembrane

Target: CNOT1
Identifier: A5YKK6
Protein name: CCR4-NOT transcription complex subunit 1